SNORA9B (Homo sapiens): relations recorded in Comparative Toxicogenomics Database

SNORA9B is affected by bisphenol A [PMID 33476716].